Enzyme: SLN1
Species: Saccharomyces cerevisiae
Database: iPTMnet
Note: the organism is that of the substrates

Substrates (phosphorylation sites) (1):
- SLN1 (histidine kinase): H576 (UniProt); PMID 8808622
